Organisms with evidence: Pinus taeda, Picea abies, Abies grandis
Source: PlantCyc 17.0

Reaction steps:
1. geranylgeranyl pyrophosphate => (+)-copalyl pyrophosphate (EC 5.5.1.12)
   enzyme: (+)-copalyl diphosphate synthase [Picea abies], encoded by TPS-Iso; evidence: PMID 15310829. Note: A cDNA encoding a diterpene synthase was isolated from seedlings of Picea abies L. Karst. The gene was heterologously expressed into E. coli where it was shown to encode for a protein able to catalyze the conversion of geranylgeranyl pyrophosphate (GGPP)) into (+)-isopimara-7,15-diene [PMID 15310829].
   enzyme: (+)-copalyl diphosphate synthase [Abies grandis], encoded by gg-agi; evidence: PMID 8798524, 8053674. Note: An enzyme with abietadiene synthase activity was isolated from Grand Fir pine stems (Abies grandis). A cDNA clone was isolated from the stem tissue of Grand fir saplings using internal digestion fragments of the enzyme. The cDNA cloned and expressed into E. coli where was to encode a single, bifunctional enzyme that carries out the protonation-initiated cyclization (followed by a methyl migration) of geranylgeranyl pyrophosphate to (+)-copalyl pyrophosphate and the ionizatrion-initiated cyclization of (+)-copalyl pyrophosphate to abieta-7,13-diene.
   enzyme: copalyl diphosphate synthase [Salvia fruticosa], encoded by CDS; evidence: PMID 20333525, 26020634. Note: The CDS gene was identified by searching an EST database prepared from a cDNA library constructed from Salvia fruticosa leaf trichome total RNA for potential diterpene synthases. The gene showed homology to the family of copalyl diphosphate synthases. The highly conserved aspartate-rich DxDD motif, which is required for the protonation-dependent cyclization of GGDP, is present in the gene. The predicted mature version of the gene, lacking a putative chloroplast targeting peptide, was cloned with a His tag and expressed in Escherichia coli. The recombinant protein was affinity purified and incubated with GGDP, and GC-MS analysis identified the dephosphorylated product as as copalol, indicating CDS encodes a EC 5.5.1.12, copalyl diphosphate synthase.
   enzyme: ent-copalyl diphosphate synthase [Selaginella moellendorffii], encoded by CPSKSL1; evidence: PMID 21751328. Note: CPSKSL1 encodes a bifunctional enzyme that catalyzes the bicyclization of GGPP to (-)-ent-copalyl diphosphate as well as the downstream formation of a labdane-type diterpene (13E)-labda-7,13-dien-15-ol. Although the biological function of this enzyme has not yet been studied and the presence of (13E)-labda-7,13-dien-15-ol has not been confirmed in Selaginella, this compound has been found in other plant species including Nicotiana setchellii and Cistus incanus.
   enzyme: (+)-copalyl diphosphate synthase [Pinus taeda], encoded by TPS-LAS; evidence: PMID 15911762, 16497345. Note: A (-)-methyl jasmonate-inducible cDNA was isolated from loblolly pine sapling stems. The gene was heterologously expressed into E. coli where it was shown to encode for a protein able to catalyze the conversion of geranylgeranyl pyrophosphate (GGPP)) into abieta-7,13-diene. In addition to abietadiene, this enzyme converts GGPP into three more diterpenes: levopimaradiene, neoabietadiene and palustradiene. The former is in fact the prevalent product (45.5%), followed by abietadiene (27.6%), neoabietadiene (22.4%) and palustradiene (4.5%).
   enzyme: ent-copalyl diphosphate synthase [Selaginella moellendorffii], encoded by MDS; evidence: PMID 22027823. Note: MDS encodes a bifunctional enzyme that first catalyzes the isomerization of GGPP to (-)-ent-copalyl diphosphate followed by the production of the diterpene miltiradiene.
   enzyme: (+)-copalyl diphosphate synthase [Picea abies], encoded by TPS-LAS; evidence: PMID 15310829. Note: A cDNA encoding a diterpene synthase was isolated from seedlings of Picea abies L. Karst. The gene was heterologously expressed into E. coli where it was shown to encode for a protein able to catalyze the conversion of geranylgeranyl pyrophosphate (GGPP)) into abieta-7,13-diene [PMID 15310829]. In addition to abietadiene, this enzyme converts GGPP into three more diterpenes: levopimaradiene, neoabietadiene and palustradiene. The former is in fact the slightly prevalent product (36.5%), followed by abietadiene (32.1%), neoabietadiene (23.2%) and palustradiene (8.1%). Removal of the transit peptide does not improve expression in E. coli. In fact, the full-length clone has the highest diterpene synthase activity.
2. (+)-copalyl pyrophosphate => pyrophosphate + abieta-7,13-diene (EC 4.2.3.18)
   enzyme: abietadiene synthase [Abies grandis], encoded by gg-agi; evidence: PMID 8798524, 8053674. Note: An enzyme with abietadiene synthase activity was isolated from Grand Fir pine stems (Abies grandis). A cDNA clone was isolated from the stem tissue of Grand fir saplings using internal digestion fragments of the enzyme. The cDNA cloned and expressed into E. coli where was to encode a single, bifunctional enzyme that carries out the protonation-initiated cyclization (followed by a methyl migration) of geranylgeranyl pyrophosphate to (+)-copalyl pyrophosphate and the ionizatrion-initiated cyclization of (+)-copalyl pyrophosphate to abieta-7,13-diene.
   enzyme: abietadiene synthase [Pinus taeda], encoded by TPS-LAS; evidence: PMID 15911762, 16497345. Note: A (-)-methyl jasmonate-inducible cDNA was isolated from loblolly pine sapling stems. The gene was heterologously expressed into E. coli where it was shown to encode for a protein able to catalyze the conversion of geranylgeranyl pyrophosphate (GGPP)) into abieta-7,13-diene. In addition to abietadiene, this enzyme converts GGPP into three more diterpenes: levopimaradiene, neoabietadiene and palustradiene. The former is in fact the prevalent product (45.5%), followed by abietadiene (27.6%), neoabietadiene (22.4%) and palustradiene (4.5%).
   enzyme: abietadiene synthase [Picea abies], encoded by TPS-LAS; evidence: PMID 15310829. Note: A cDNA encoding a diterpene synthase was isolated from seedlings of Picea abies L. Karst. The gene was heterologously expressed into E. coli where it was shown to encode for a protein able to catalyze the conversion of geranylgeranyl pyrophosphate (GGPP)) into abieta-7,13-diene [PMID 15310829]. In addition to abietadiene, this enzyme converts GGPP into three more diterpenes: levopimaradiene, neoabietadiene and palustradiene. The former is in fact the slightly prevalent product (36.5%), followed by abietadiene (32.1%), neoabietadiene (23.2%) and palustradiene (8.1%). Removal of the transit peptide does not improve expression in E. coli. In fact, the full-length clone has the highest diterpene synthase activity.
3. abieta-7,13-diene + an oxidized electron carrier => abieta-8,11,13-triene + a reduced two electron carrier
   no enzyme is linked to this step in the database
4. H+ + abieta-8,11,13-triene + NADPH + dioxygen => dehydroabietadienol + NADP+ + H2O (EC 1.14.13)
   no enzyme is linked to this step in the database
5. dehydroabietadienol + a reduced [NADPH-hemoprotein reductase] + dioxygen => dehydroabietadiene-diol + an oxidized [NADPH-hemoprotein reductase] + H2O (EC 1.14.13)
   enzyme: dehydroabietadienol oxidase [Pinus taeda], encoded by CYP720B1; evidence: PMID 15911762, 16497345. Note: A (-)-methyl jasmonate-inducible cDNA was isolated from loblolly pine sapling stems, which catalyzes an array of consecutive oxidation reactions of multiple diterpene alcohol and aldehyde intermediates. Among the tested substrates are: abieta-7,13-dien-18-ol, dehydroabietadienol, isopimara-7,15-dienol, levopimaradienol, abieta-7,13-diene-18-al, dehydroabietadienal and isopimara-7,15-dienal. levopimaradienal could not be tested as this compound was unstable and oxidized to dehydroabietadienal. In addition, neoabietadienol and neoabietadienal were also tested but neither was metabolized by the enzyme, and therefore does not seem to be involved in neoabietic acid biosynthesis, a major resin acid component in loblolly pine. Assays using diterpene alcohols were monitored for the subsequent conversion of the aldehyde into the corresponding diterpene acid. In the case of abieta-7,13-dien-18-ol, abieta-7,13-diene-18-al accumulated predominantly for the first 10 min, suggesting that the aldehyde is not immediately channeled to form abieta-7,13-diene-18-oate. No enzyme activity was detected with abieta-7,13-diene as a substrate.
6. dehydroabietadiene-diol => dehydroabietadienal + H2O (spontaneous)
7. dehydroabietadienal + a reduced [NADPH-hemoprotein reductase] + dioxygen => dehydroabietate + an oxidized [NADPH-hemoprotein reductase] + H2O + H+ (EC 1.14.13)
   enzyme: dehydroabietadienal oxidase [Pinus taeda], encoded by CYP720B1; evidence: PMID 15911762, 16497345. Note: A (-)-methyl jasmonate-inducible cDNA was isolated from loblolly pine sapling stems, which catalyzes an array of consecutive oxidation reactions of multiple diterpene alcohol and aldehyde intermediates. Among the tested substrates are: abieta-7,13-dien-18-ol, dehydroabietadienol, isopimara-7,15-dienol, levopimaradienol, abieta-7,13-diene-18-al, dehydroabietadienal and isopimara-7,15-dienal. levopimaradienal could not be tested as this compound was unstable and oxidized to dehydroabietadienal. In addition, neoabietadienol and neoabietadienal were also tested but neither was metabolized by the enzyme, and therefore does not seem to be involved in neoabietic acid biosynthesis, a major resin acid component in loblolly pine. Assays using diterpene alcohols were monitored for the subsequent conversion of the aldehyde into the corresponding diterpene acid. In the case of abieta-7,13-dien-18-ol, abieta-7,13-diene-18-al accumulated predominantly for the first 10 min, suggesting that the aldehyde is not immediately channeled to form abieta-7,13-diene-18-oate. No enzyme activity was detected with abieta-7,13-diene as a substrate.

Genes (7): TPS-Iso, gg-agi, CDS, CPSKSL1, TPS-LAS, MDS, CYP720B1

The pathway described above is: dehydroabietic acid biosynthesis

Identifier: PWY-5421
Pathway class: Resin Acid Biosynthesis
Part of: superpathway of diterpene resin acids biosynthesis
Expected taxonomic range: Pinidae
References: PMID 15911762, 11337413, 16497345, 8053674, 17082986, 11269960, 11105567, 16848519, 10748716, 11112547, 8135873, 9428161, 7887603, 16125407, 12413793

Summary:
General Information: Oleoresin (also simply termed 'resin' or 'pitch') is a viscous secretion common in coniferous trees, which is involved in the chemical and physical defense of conifers against predators (such as bettles and fungal pathogens). The accumulated resin is released upon tissue injury and/or produced at the site of infestation (for review, see [PMID 11337413]). The predator is killed, encased in resin and expelled from the bore point of entry (a process called 'pitching out'). This process has the dual function of killing and expelling the predator, but also to form a physical barrier around the wound through evaporation of the oleoresin turpentine which allows the resin acids to seal the wound. Oleoresin is composed in roughly equal parts of volatile turpentine (a mixture of monoterpenes and sesquiterpenes) and rosin (also known as diterpene resin acids). The exact composition of turpentine and rosin varies from one conifer species to the next, as well as depending on the resin-producing tissue analyzed [PMID 11337413]. The main constituents of these fractions have been regrouped in the following pathways: superpathway of oleoresin turpentine biosynthesis and superpathway of diterpene resin acids biosynthesis. Concerning this pathway: Diterpene resin acids (DRAs) are major constituents of conifer oleoresin. They play important roles in conifer defense against insects (e.g. bark boring beetle) and microbial pathogens. DRAs are usually classified into two main categories: abietanes and pimaranes. Abietane-type diterpenes have been known to possess a variety of biological activities, such as antibacterial, cardiovascular [PMID 11105567], antioxidant [PMID 16848519] and aldose reductase and α-glucosidase inhibitory activities [PMID 10748716]. DRAs of the abietane family, characterized by the perhydrophenanthrene-type tricyclic ring structure of normal absolute configuration (C10 β-methyl) with an isopropyl group at C13 of the C ring, are the principal constituents of the rosin fraction of grand fir (Abies grandis) oleoresin [PMID 11112547]. Pimarene-type diterpenes have been involved in a variety of biological processes: inhibition of platelet formation [PMID 8135873], antimicrobial activity [PMID 9428161], or anti-inflammatory agents [PMID 9428161] (for review, see [PMID 8135873]). Dehydroabietic acid (DHA), an abietane-type DRA, is one of the principal resin acids [PMID 17082986, 11269960]. DHA has one of the highest index of cytotoxicity among all the resin acids [PMID 7887603]. This compound has also been shown to have some gastroprotective properties in mice [PMID 16125407]. These properties are shared by dehydroabietadienol and dehydroabietadienal, as well as a methyl ester [PMID 16125407]. In trout (Oncorhynchus mykiss) hepatocytes, DHA causes a reduction in cellular ATP content and a concomitant enhancement of glycolytic activity of the cells in a dose-dependent manner [PMID 12413793]. The formation of this acid involves the formation of the abietane skeleton via cyclization of the diterpenoid precursor geranylgeranyl pyrophosphate. This cyclization occurs presumably via the formation of the intermediate (+)-copalyl pyrophosphate and is followed by the oxidation to abieta-8,11,13-triene and the stepwise oxidation of the C18 methyl group of the derived olefin dehydroabietate. Several levopimaradiene/abietadiene synthases have been identified, which can produce a variety of olefins such as abieta-7,13-diene, levopimaradiene or palustradiene [PMID 8798524, 15310829, 16497345]. The mechanism of oxidation of abieta-8,11,13-triene to dehydroabietate resembles that of the oxidation of ent-kaurene to ent-kaur-16-en-19-oate and that ent-kaur-16-en-19-oate to gibberellin A12 (see gibberellin A₁₂ biosynthesis) in which a single multifunctional enzyme (ent-kaurene oxidase) catalyze the consecutive oxidation steps. No single enzyme has been found to date that could catalyze all three conversion steps from abieta-8,11,13-triene to dehydroabietate, however, one enzyme from Pinus taeda (loblolly pine) could catalyze the oxidation steps from dehydroabietadienol to dehydroabietate [PMID 15911762]. This same enzyme was additionally shown to be involved in the formation of other diterpene resin acids (such as isopimarate, abieta-7,13-diene-18-oate and neoabietic acid) [PMID 15911762]. To date, however, no enzyme catalyzing the first step of oxidation of dehydroabietadiene to dehydroabietadienol has been identified.
